MNXR201339: reaction in the MetaNetX namespace

Reaction: reduced [NADPH--hemoprotein reductase] + campestanol + O2 = oxidized [NADPH--hemoprotein reductase] + 6-deoxycathasterone + H2O
Not balanced or not checked.

The same reaction in each source database:
- Rhea 69831: campestanol + reduced [NADPH--hemoprotein reductase] + O2 = 6-deoxycathasterone + oxidized [NADPH--hemoprotein reductase] + H2O + H(+)
